L-phenylalanine degradation in Coccidioides immitis (strain RS) (Valley fever fungus)

Class: Amino-acid degradation

Sub-pathway: acetoacetate and fumarate from L-phenylalanine
Step 3 of 6: 4-hydroxyphenylpyruvate dioxygenase, gene TCRP, UniProt Q1E803, EC 1.13.11.27
  3-(4-hydroxyphenyl)pyruvate + O2 = homogentisate + CO2 [RHEA:16189]
  Cofactors: Fe cation
